Regulon: PsrA regulon
Organism: Ralstonia pickettii 12J
Source: RegPrecise 3
Regulator type: Transcription factor
Regulation mode: repressor
Size: 3 genes in 1 operons
Method: comparative genomics reconstruction; positions are relative to the first gene's start codon
Biological process: Fatty acid degradation
Effector: Oleate
Regulator family: TetR
Regulator locus tag: Rpic_0418
Regulog: PsrA - Ralstonia

Regulated operons:
- psrA-fadE-fabG. Site: TTTCAAACGTCTGTTCCTAA at -121 (score 4.5). Genes: psrA (Rpic_0418): Transcriptional regulator for fatty acid degradation PsrA, TetR family; fadE (Rpic_0417): Acyl-CoA dehydrogenase, short-chain specific (EC 1.3.99.2); fabG (Rpic_0416): 3-oxoacyl-[acyl-carrier protein] reductase (EC 1.1.1.100).
